Target: TAX1BP1
Organism: Homo sapiens
Identifier: Q86VP1
Protein name: Tax1-binding protein 1

Regulation collected from pathway and interaction resources:
- TNIP1 (TNFAIP3-interacting protein 1) activates TAX1BP1 [HINT, HuRI, IntAct, SIGNOR; PMID 30561431, 25416956, 32296183, 21885437]
- CHUK (Inhibitor of nuclear factor kappa-B kinase subunit alpha) activates TAX1BP1 [NetPath, PhosphoSite, REACH, SIGNOR, Sparser, dbPTM, iPTMnet; PMID 21765415, 22435550]
- Signalling regulators without a cited paper, each activates TAX1BP1: TBK1 [KEGG-MEDICUS]
- AR (Androgen receptor) regulates transcription of TAX1BP1 [HTRIdb; PMID 20610535]
- E2F4 (Transcription factor E2F4) regulates transcription of TAX1BP1 [HTRIdb; PMID 17531812]
- hsa-miR-500;hsa-miR-500*;hsa-miR-500a* targets the mRNA of TAX1BP1 [ncRDeathDB; PMID 25595906]
- hsa-miR-500;hsa-miR-500a targets the mRNA of TAX1BP1 [miRTarBase, ncRDeathDB; PMID 25595906]
- hsa-miR-500b-3p targets the mRNA of TAX1BP1 [ncRDeathDB; PMID 25595906]
- hsa-miR-500b-5p targets the mRNA of TAX1BP1 [ncRDeathDB; PMID 25595906]
- Phosphorylation at Ser593 by CHUK [PhosphoSite, REACH, SIGNOR, Sparser, dbPTM; PMID 21765415, 22435550]
- Phosphorylation at Ser624 by CHUK [PhosphoSite]
- Phosphorylation at Ser666 by CHUK [PhosphoSite, REACH, SIGNOR, Sparser, dbPTM; PMID 21765415, 22435550]
- Binding partners, no direction known: CALCOCO2 [InnateDB, Lit-BM-17; PMID 17635994]; COG7 [HINT, HuRI, IntAct; PMID 26871637, 25416956, 31515488, 32296183]; DAZAP2 [HuRI, IntAct; PMID 25416956, 32296183]; DSTN [HuRI, IntAct; PMID 25416956, 32296183]; EMILIN1 [HINT, IntAct; PMID 33961781, 25416956]; GABARAPL1 [HINT, HuRI; PMID 26451915]; GABARAPL2 [HINT, HuRI; PMID 26451915]; LGALS8 [HINT, HuRI, IntAct; PMID 27693506, 33961781, 25416956, 29892012]; MAP1LC3B [HINT, Lit-BM-17; PMID 23209807, 26451915]; MAP1LC3C [HINT, HuRI, Lit-BM-17; PMID 23209807, 26451915]; MRPL11 [HuRI, IntAct; PMID 25416956, 32296183]; MYO6 [HINT, Lit-BM-17; PMID 17635994, 26451915, 26971995, 29940186, 31371777]; NMRK1 [HuRI, IntAct; PMID 25416956, 32296183]; PLEKHN1 [HuRI, IntAct; PMID 25416956, 31515488]; RAD18 [HuRI, IntAct; PMID 25416956, 32296183]; RALBP1 [HINT, SPIKE; PMID 17703191, 18239685]; RNF11 [HINT, HPRD, Lit-BM-17, SPIKE; PMID 19131965, 15231748]; STARD13 [HPRD, InnateDB, Lit-BM-17; PMID 14697242]; TAX1BP1 [HINT, HPRD; PMID 10920205, 24239949, 29940186]; TBC1D17 [HPRD, SPIKE; PMID 16169070]; TNIP3 [HuRI, IntAct; PMID 25416956, 31515488, 32296183]; TRAF6 [HINT, HPRD, InnateDB, IntAct, Lit-BM-17, SPIKE; PMID 10920205, 17703191, 18239685, 18246070, 21988832]; TSG101 [HuRI, IntAct; PMID 25416956, 32296183]; UBB [HINT, HuRI; PMID 29940186]; UBC [HINT, InnateDB, IntAct, Lit-BM-17, SPIKE; PMID 18239685, 19285159, 26451915, 28190767, 29398621, 29940186, 32296183]

Intercellular roles and location: intracellular
SIGNOR pathways: NF-KB Canonical
NetPath pathways: Tumor necrosis factor (TNF) alpha